Plant Extracts (part 4 of 6)
Rattus norvegicus, Comparative Toxicogenomics Database, MeSH D010936

- Plant Extracts inhibits the reaction [[Ethanol results in decreased cholesterol homeostasis] which results in decreased abundance of Cholesterol, HDL], in Plasma (PMID 27795452)
- Plant Extracts inhibits the reaction [[Ethanol results in decreased cholesterol homeostasis] which results in increased abundance of Cholesterol], in Plasma (PMID 27795452)
- Plant Extracts inhibits the reaction [[Ethanol results in decreased cholesterol homeostasis] which results in increased abundance of Cholesterol], in Liver (PMID 27795452)
- Plant Extracts inhibits the reaction [[[Streptozocin co-treated with Coconut Oil co-treated with Cholesterol] affects cholesterol metabolic process] which results in increased abundance of Cholesterol], in Plasma (PMID 31877369)
- Plant Extracts inhibits the reaction [decamethrin results in increased creatine biosynthetic process], in Serum (PMID 28595958)
- Plant Extracts inhibits the reaction [[fipronil affects creatine metabolic process] which results in increased abundance of Creatine], in Serum (PMID 32651782)
- Plant Extracts inhibits the reaction [[Dietary Fats co-treated with Streptozocin] affects creatinine metabolic process], in Serum (PMID 29614383)
- Plant Extracts inhibits the reaction [[Diethylnitrosamine co-treated with Carbon Tetrachloride] affects creatinine metabolic process], in Serum (PMID 29923357)
- Plant Extracts inhibits the reaction [[[Streptozocin co-treated with Dietary Fats] affects creatinine metabolic process] which results in increased abundance of Creatinine], in Serum (PMID 34922902)
- Plant Extracts inhibits the reaction [Cadmium Chloride results in increased detection of oxidative stress], in Liver (PMID 23961183)
- Plant Extracts inhibits the reaction [Diethylnitrosamine results in increased detection of oxidative stress], in Liver (PMID 28804948)
- Plant Extracts inhibits the reaction [[imidacloprid results in increased detection of oxidative stress] which results in decreased abundance of Glutathione], in Spleen (PMID 35398170)
- Plant Extracts inhibits the reaction [[imidacloprid results in increased detection of oxidative stress] which results in decreased abundance of Glutathione], in Thymus Gland (PMID 35398170)
- Plant Extracts inhibits the reaction [[imidacloprid results in increased detection of oxidative stress] which results in decreased expression of CAT protein], in Spleen (PMID 35398170)
- Plant Extracts inhibits the reaction [[imidacloprid results in increased detection of oxidative stress] which results in decreased expression of CAT protein], in Thymus Gland (PMID 35398170)
- Plant Extracts inhibits the reaction [[imidacloprid results in increased detection of oxidative stress] which results in decreased superoxide dismutase activity], in Spleen (PMID 35398170)
- Plant Extracts inhibits the reaction [[imidacloprid results in increased detection of oxidative stress] which results in decreased superoxide dismutase activity], in Thymus Gland (PMID 35398170)
- Plant Extracts inhibits the reaction [[imidacloprid results in increased detection of oxidative stress] which results in increased abundance of Malondialdehyde], in Spleen (PMID 35398170)
- Plant Extracts inhibits the reaction [[imidacloprid results in increased detection of oxidative stress] which results in increased abundance of Malondialdehyde], in Thymus Gland (PMID 35398170)
- Plant Extracts inhibits the reaction [sodium bichromate results in increased detection of oxidative stress], in Liver (PMID 25270677)
- Plant Extracts inhibits the reaction [[[Streptozocin co-treated with Dietary Fats] results in increased detection of oxidative stress] which results in decreased abundance of Glutathione], in Kidney (PMID 34922902)
- Plant Extracts inhibits the reaction [[[Streptozocin co-treated with Dietary Fats] results in increased detection of oxidative stress] which results in increased abundance of Thiobarbituric Acid Reactive Substances], in Kidney (PMID 34922902)
- [Plant Extracts results in increased abundance of Dronabinol] promotes the reaction [[Reserpine results in increased detection of oxidative stress] which results in increased lipid catabolic process], in Cerebral Cortex (PMID 28212939)
- [Plant Extracts results in increased abundance of Dronabinol] promotes the reaction [[Reserpine results in increased detection of oxidative stress] which results in increased lipid catabolic process], in Hippocampus (PMID 28212939)
- Plant Extracts inhibits the reaction [Acrylonitrile results in increased DNA modification], in Leukocytes (PMID 26332274)
- Plant Extracts inhibits the reaction [[Acrylonitrile results in increased DNA modification] which results in increased abundance of 8-Hydroxy-2'-Deoxyguanosine], in Leukocytes (PMID 26332274)
- Plant Extracts inhibits the reaction [Carbon Tetrachloride results in increased DNA modification], in Liver (PMID 29129047)
- Plant Extracts inhibits the reaction [[Carbon Tetrachloride results in increased DNA modification] which results in increased abundance of 8-Hydroxy-2'-Deoxyguanosine], in Liver (PMID 29129047)
- Plant Extracts inhibits the reaction [cobaltous chloride results in increased dopamine metabolic process], in Brain (PMID 30551423)
- Plant Extracts inhibits the reaction [[cobaltous chloride results in increased dopamine metabolic process] which results in decreased abundance of Dopamine], in Hippocampus (PMID 30551423)
- Plant Extracts results in increased dopamine metabolic process, in Brain (PMID 30551423)
- [Plant Extracts results in increased dopamine metabolic process] which results in increased abundance of Dopamine, in Brain (PMID 30551423)
- Plant Extracts inhibits the reaction [Carbofuran results in decreased drinking behavior] (PMID 31334637)
- Plant Extracts inhibits the reaction [Carbofuran results in decreased eating behavior] (PMID 31334637)
- [Dietary Fats co-treated with Streptozocin co-treated with Plant Extracts] affects fatty acid biosynthetic process, in Liver (PMID 21439094)
- Plant Extracts inhibits the reaction [Dietary Fats results in increased fatty acid biosynthetic process], in Liver (PMID 23365609)
- Plant Extracts inhibits the reaction [aroclor 1260 results in decreased flagellated sperm motility], in Testis (PMID 27581792)
- Plant Extracts inhibits the reaction [cobaltous chloride results in increased gamma-aminobutyric acid metabolic process], in Brain (PMID 30551423)
- Plant Extracts inhibits the reaction [[cobaltous chloride results in increased gamma-aminobutyric acid metabolic process] which results in decreased abundance of gamma-Aminobutyric Acid], in Hippocampus (PMID 30551423)
- Plant Extracts inhibits the reaction [Streptozocin results in decreased glucokinase activity], in Liver (PMID 27038876)
- Plant Extracts inhibits the reaction [Streptozocin results in increased glucose-6-phosphatase activity], in Liver (PMID 27038876)
- Plant Extracts inhibits the reaction [Streptozocin results in decreased glucose-6-phosphate dehydrogenase activity], in Liver (PMID 27038876)
- Plant Extracts affects glucose transmembrane transport, in Muscle, Skeletal (PMID 24140466)
- Plant Extracts inhibits the reaction [Acetic Acid results in decreased glutathione biosynthetic process], in Colon (PMID 29518435)
- Plant Extracts inhibits the reaction [Aluminum Chloride results in decreased glutathione biosynthetic process], in Brain (PMID 28552514)
- Plant Extracts inhibits the reaction [Arsenic results in decreased glutathione biosynthetic process], in Blood (PMID 30324125)
- Plant Extracts inhibits the reaction [Cadmium Chloride results in decreased glutathione biosynthetic process], in Liver (PMID 23717155, 25022247, 25265456)
- Plant Extracts inhibits the reaction [Cadmium Chloride results in decreased glutathione biosynthetic process], in Kidney (PMID 25265456)
- Plant Extracts inhibits the reaction [Carbaryl results in decreased glutathione biosynthetic process], in Serum (PMID 27214522)
- Plant Extracts inhibits the reaction [Creosote results in decreased glutathione biosynthetic process], in Liver (PMID 25044495)
- Plant Extracts inhibits the reaction [[Diethylnitrosamine co-treated with Carbon Tetrachloride] results in decreased glutathione biosynthetic process], in Liver (PMID 29923357)
- Plant Extracts inhibits the reaction [[Diethylnitrosamine co-treated with Phenobarbital] results in decreased glutathione biosynthetic process], in Liver (PMID 28414157)
- Plant Extracts inhibits the reaction [Diethylnitrosamine results in decreased glutathione biosynthetic process], in Liver (PMID 28804948)
- Plant Extracts inhibits the reaction [Malathion results in decreased glutathione biosynthetic process], in Serum (PMID 27214522)
- Plant Extracts inhibits the reaction [Mercuric Chloride results in decreased glutathione biosynthetic process] (PMID 26215012)
- Plant Extracts results in increased glutathione biosynthetic process, in Liver (PMID 25265456, 30654098)
- Plant Extracts results in increased glutathione biosynthetic process, in Serum (PMID 27214522)
- Plant Extracts results in increased glutathione biosynthetic process, in Erythrocytes (PMID 30654098)
- Plant Extracts results in increased glutathione biosynthetic process, in Stomach (PMID 30654098)
- Plant Extracts results in increased glutathione biosynthetic process, in Intestine, Large (PMID 30654098)
- Plant Extracts results in increased glutathione biosynthetic process, in Intestine, Small (PMID 30654098)
- Plant Extracts results in increased glutathione biosynthetic process, in Pancreas (PMID 30654098)
- Plant Extracts results in increased glutathione biosynthetic process, in Spleen (PMID 30654098)
- Plant Extracts results in increased glutathione biosynthetic process, in Kidney (PMID 30654098)
- Plant Extracts results in increased glutathione biosynthetic process, in Lung (PMID 30654098)
- Plant Extracts results in increased glutathione biosynthetic process, in Brain (PMID 30654098)
- Plant Extracts inhibits the reaction [Cisplatin results in decreased glutathione derivative biosynthetic process], in Kidney (PMID 25640527)
- Plant Extracts inhibits the reaction [Ethanol results in increased glutathione derivative biosynthetic process], in Myocytes, Cardiac (PMID 24296114)
- Plant Extracts results in increased glutathione derivative biosynthetic process, in Kidney (PMID 25640527)
- Plant Extracts affects glutathione metabolic process, in Kidney (PMID 25640527)
- Plant Extracts affects glutathione metabolic process, in Testis (PMID 34181816)
- [Plant Extracts affects glutathione metabolic process] which results in increased abundance of Glutathione, in Testis (PMID 34181816)
- Plant Extracts inhibits the reaction [Acetic Acid results in increased glutathione metabolic process], in Colon (PMID 35595039)
- Plant Extracts inhibits the reaction [[Acetic Acid results in increased glutathione metabolic process] which results in decreased abundance of Glutathione], in Colon (PMID 35595039)
- Plant Extracts inhibits the reaction [aroclor 1260 affects glutathione metabolic process], in Testis (PMID 27581792)
- Plant Extracts inhibits the reaction [[aroclor 1260 affects glutathione metabolic process] which results in decreased abundance of Glutathione], in Testis (PMID 27581792)
- Plant Extracts inhibits the reaction [barium chloride affects glutathione metabolic process], in Liver (PMID 26732703)
- Plant Extracts inhibits the reaction [[barium chloride affects glutathione metabolic process] which results in decreased abundance of Glutathione], in Liver (PMID 26732703)
- Plant Extracts inhibits the reaction [Carbon Tetrachloride results in increased glutathione metabolic process], in Liver (PMID 29129047)
- Plant Extracts inhibits the reaction [[Carbon Tetrachloride results in increased glutathione metabolic process] which results in decreased abundance of Glutathione], in Liver (PMID 29129047)
- Plant Extracts inhibits the reaction [Chlorpyrifos results in increased glutathione metabolic process], in Testis (PMID 31823260)
- Plant Extracts inhibits the reaction [[Chlorpyrifos results in increased glutathione metabolic process] which results in decreased abundance of Glutathione], in Testis (PMID 31823260)
- Plant Extracts inhibits the reaction [Cisplatin affects glutathione metabolic process], in Kidney (PMID 25640527)
- Plant Extracts inhibits the reaction [cobaltous chloride results in increased glutathione metabolic process], in Hippocampus (PMID 30551423)
- Plant Extracts inhibits the reaction [[cobaltous chloride results in increased glutathione metabolic process] which results in decreased abundance of Glutathione], in Hippocampus (PMID 30551423)
- Plant Extracts inhibits the reaction [Ethanol affects glutathione metabolic process], in Myocytes, Cardiac (PMID 24296114)
- Plant Extracts inhibits the reaction [[Ethanol affects glutathione metabolic process] which results in decreased abundance of Glutathione], in Myocytes, Cardiac (PMID 24296114)
- Plant Extracts inhibits the reaction [[Fenitrothion co-treated with Potassium Dichromate] results in increased glutathione metabolic process], in Testis (PMID 30578656)
- Plant Extracts inhibits the reaction [[[Fenitrothion co-treated with Potassium Dichromate] results in increased glutathione metabolic process] which results in decreased abundance of Glutathione], in Testis (PMID 30578656)
- Plant Extracts inhibits the reaction [Fenitrothion results in increased glutathione metabolic process], in Testis (PMID 30578656)
- Plant Extracts inhibits the reaction [[Fenitrothion results in increased glutathione metabolic process] which results in decreased abundance of Glutathione], in Testis (PMID 30578656)
- Plant Extracts inhibits the reaction [[fipronil affects glutathione metabolic process] which results in decreased abundance of Glutathione], in Liver (PMID 32651782)
- Plant Extracts inhibits the reaction [[fipronil affects glutathione metabolic process] which results in decreased abundance of Glutathione], in Kidney (PMID 32651782)
- Plant Extracts inhibits the reaction [fipronil results in increased glutathione metabolic process], in Brain (PMID 30777931)
- Plant Extracts inhibits the reaction [[fipronil results in increased glutathione metabolic process] which results in decreased abundance of Glutathione], in Brain (PMID 30777931)
- Plant Extracts inhibits the reaction [Isoproterenol affects glutathione metabolic process], in Heart (PMID 23872883)
- Plant Extracts inhibits the reaction [[Isoproterenol affects glutathione metabolic process] which results in decreased abundance of Glutathione], in Heart (PMID 23872883)
- Plant Extracts inhibits the reaction [Potassium Dichromate results in increased glutathione metabolic process], in Testis (PMID 30578656)
- Plant Extracts inhibits the reaction [[Potassium Dichromate results in increased glutathione metabolic process] which results in decreased abundance of Glutathione], in Testis (PMID 30578656)
- Plant Extracts inhibits the reaction [[Thiamethoxam affects glutathione metabolic process] which results in decreased abundance of Glutathione], in Serum (PMID 34181816)
- [Plant Extracts results in increased abundance of Dronabinol] inhibits the reaction [[Reserpine affects glutathione metabolic process] which results in decreased abundance of Glutathione], in Hippocampus (PMID 28212939)
- [[Plant Extracts results in increased abundance of Dronabinol] which co-treated with Reserpine] affects glutathione metabolic process, in Cerebral Cortex (PMID 28212939)
- [[[Plant Extracts results in increased abundance of Dronabinol] which co-treated with Reserpine] affects glutathione metabolic process] which results in increased abundance of Glutathione, in Cerebral Cortex (PMID 28212939)
- Plant Extracts results in increased glutathione metabolic process, in Testis (PMID 30578656, 31823260)
- Plant Extracts results in increased glutathione metabolic process, in Brain (PMID 30777931)
- [Plant Extracts results in increased glutathione metabolic process] which results in decreased abundance of Glutathione, in Brain (PMID 30777931)
- [Plant Extracts results in increased glutathione metabolic process] which results in increased abundance of Glutathione, in Testis (PMID 30578656, 31823260)
- Plant Extracts inhibits the reaction [Acetic Acid results in decreased glutathione peroxidase activity], in Colon (PMID 29518435)
- Plant Extracts inhibits the reaction [Aluminum Chloride results in decreased glutathione peroxidase activity], in Brain (PMID 28552514)
- Plant Extracts inhibits the reaction [Cadmium Chloride results in decreased glutathione peroxidase activity], in Liver (PMID 23961183, 25265456)
- Plant Extracts inhibits the reaction [Cadmium Chloride results in decreased glutathione peroxidase activity], in Kidney (PMID 25265456)
- Plant Extracts inhibits the reaction [Carbofuran results in decreased glutathione peroxidase activity], in Liver (PMID 31334637, 31696704)
- Plant Extracts inhibits the reaction [Creosote results in decreased glutathione peroxidase activity], in Liver (PMID 25044495)
- Plant Extracts inhibits the reaction [[Diethylnitrosamine co-treated with Carbon Tetrachloride] results in decreased glutathione peroxidase activity], in Liver (PMID 29923357)
- Plant Extracts inhibits the reaction [[Diethylnitrosamine co-treated with Phenobarbital] results in decreased glutathione peroxidase activity], in Liver (PMID 28414157)
- Plant Extracts inhibits the reaction [Diethylnitrosamine results in decreased glutathione peroxidase activity], in Liver (PMID 28804948)
- Plant Extracts inhibits the reaction [Smoke results in decreased glutathione peroxidase activity], in Brain (PMID 24257033)
- Plant Extracts inhibits the reaction [Smoke results in decreased glutathione peroxidase activity], in Liver (PMID 24257033)
- Plant Extracts inhibits the reaction [Smoke results in decreased glutathione peroxidase activity], in Lung (PMID 24257033)
- Plant Extracts inhibits the reaction [sodium arsenite results in decreased glutathione peroxidase activity], in Liver (PMID 29736388)
- Plant Extracts inhibits the reaction [Cadmium Chloride results in decreased glutathione transferase activity], in Liver (PMID 23961183)
- Plant Extracts inhibits the reaction [Creosote results in decreased glutathione transferase activity], in Liver (PMID 25044495)
- Plant Extracts inhibits the reaction [[Diethylnitrosamine co-treated with Carbon Tetrachloride] results in decreased glutathione transferase activity], in Liver (PMID 29923357)
- Plant Extracts inhibits the reaction [[Diethylnitrosamine co-treated with Phenobarbital] results in decreased glutathione transferase activity], in Liver (PMID 28414157)
- Plant Extracts inhibits the reaction [Diethylnitrosamine results in decreased glutathione transferase activity], in Liver (PMID 28804948)
- Plant Extracts inhibits the reaction [Fenitrothion promotes the reaction [[Potassium Dichromate results in increased negative regulation of transferase activity] which results in decreased glutathione transferase activity]], in Testis (PMID 30578656)
- Plant Extracts inhibits the reaction [[Fenitrothion results in increased negative regulation of transferase activity] which results in decreased glutathione transferase activity], in Testis (PMID 30578656)
- Plant Extracts inhibits the reaction [[Potassium Dichromate results in increased negative regulation of transferase activity] which results in decreased glutathione transferase activity], in Testis (PMID 30578656)
- [Plant Extracts results in increased positive regulation of transferase activity] which results in increased glutathione transferase activity, in Testis (PMID 30578656)
- [Dietary Fats co-treated with Streptozocin co-treated with Plant Extracts] affects glycogen biosynthetic process, in Liver (PMID 21439094)
- [Dietary Fats co-treated with Streptozocin co-treated with Plant Extracts] affects glycogen biosynthetic process, in Muscle, Skeletal (PMID 21439094)
- Plant Extracts inhibits the reaction [Streptozocin results in decreased glycogen biosynthetic process], in Liver (PMID 26616445, 27038876)
- Plant Extracts inhibits the reaction [[[Streptozocin co-treated with Coconut Oil co-treated with Cholesterol] affects glycogen metabolic process] which results in decreased abundance of Glycogen], in Liver (PMID 31877369)
- Plant Extracts inhibits the reaction [Streptozocin results in decreased glycogen phosphorylase activity], in Liver (PMID 27038876)
- Plant Extracts inhibits the reaction [Streptozocin results in increased glycogen (starch) synthase activity], in Tissues (PMID 26616445)
- Plant Extracts inhibits the reaction [[Streptozocin co-treated with Coconut Oil co-treated with Cholesterol] results in increased inflammatory response], in Liver (PMID 31877369)
- Plant Extracts inhibits the reaction [Cadmium Chloride results in increased lactate dehydrogenase activity], in Serum (PMID 23961183)
- Plant Extracts inhibits the reaction [Cadmium Chloride results in increased lactate dehydrogenase activity], in Plasma (PMID 25022247)
- Plant Extracts inhibits the reaction [Carbofuran results in increased lactate dehydrogenase activity], in Serum (PMID 31334637, 31696704)
- Plant Extracts inhibits the reaction [Creosote results in increased lactate dehydrogenase activity], in Liver (PMID 25044495)
- Plant Extracts inhibits the reaction [Creosote results in decreased L-alanine:2-oxoglutarate aminotransferase activity], in Liver (PMID 25044495)
- Plant Extracts inhibits the reaction [Dimethylnitrosamine affects L-alanine catabolic process, by transamination], in Liver (PMID 23485615)
- Plant Extracts inhibits the reaction [Aluminum Chloride results in increased L-aspartate:2-oxoglutarate aminotransferase activity], in Serum (PMID 28552514)
- Plant Extracts inhibits the reaction [Arsenic results in increased L-aspartate:2-oxoglutarate aminotransferase activity], in Serum (PMID 30324125)
- Plant Extracts inhibits the reaction [Carbofuran results in increased L-aspartate:2-oxoglutarate aminotransferase activity], in Serum (PMID 31334637, 31696704)
- Plant Extracts inhibits the reaction [Creosote results in decreased L-aspartate:2-oxoglutarate aminotransferase activity], in Liver (PMID 25044495)
- Plant Extracts inhibits the reaction [[Dietary Fats co-treated with Streptozocin] results in increased L-aspartate:2-oxoglutarate aminotransferase activity], in Serum (PMID 29614383)
- Plant Extracts inhibits the reaction [[Diethylnitrosamine co-treated with Carbon Tetrachloride] results in decreased L-aspartate:2-oxoglutarate aminotransferase activity], in Serum (PMID 29923357)
- Plant Extracts inhibits the reaction [[Diethylnitrosamine co-treated with Phenobarbital] results in increased L-aspartate:2-oxoglutarate aminotransferase activity], in Serum (PMID 28414157)
- Plant Extracts inhibits the reaction [Diethylnitrosamine results in increased L-aspartate:2-oxoglutarate aminotransferase activity], in Serum (PMID 28804948)
- Plant Extracts inhibits the reaction [fipronil results in increased L-aspartate:2-oxoglutarate aminotransferase activity], in Serum (PMID 32651782)
- Plant Extracts results in decreased L-aspartate:2-oxoglutarate aminotransferase activity, in Serum (PMID 29923357)
- Plant Extracts results in decreased L-aspartate:2-oxoglutarate aminotransferase activity, in Plasma (PMID 31059744)
- Plant Extracts inhibits the reaction [Streptozocin results in decreased learning] (PMID 25037167)
- Plant Extracts inhibits the reaction [imidacloprid affects leukocyte homeostasis], in Blood (PMID 35398170)
- Plant Extracts inhibits the reaction [decamethrin results in increased leukocyte migration involved in inflammatory response], in Kidney (PMID 28595958)
- Plant Extracts inhibits the reaction [[Streptozocin co-treated with Dietary Fats] affects leukocyte migration involved in inflammatory response], in Kidney (PMID 34922902)
- [Dietary Fats co-treated with Streptozocin co-treated with Plant Extracts] affects lipid catabolic process, in Liver (PMID 21439094)
- Plant Extracts affects lipid catabolic process, in Testis (PMID 34181816)
- [Plant Extracts affects lipid catabolic process] which results in decreased abundance of Malondialdehyde, in Testis (PMID 34181816)
- Plant Extracts inhibits the reaction [Acetic Acid results in increased lipid catabolic process], in Colon (PMID 29518435)
- Plant Extracts inhibits the reaction [Aluminum Chloride results in increased lipid catabolic process], in Brain (PMID 28552514)
- Plant Extracts inhibits the reaction [Arsenic results in increased lipid catabolic process], in Serum (PMID 30324125)
- Plant Extracts inhibits the reaction [Cadmium Chloride results in increased lipid catabolic process], in Liver (PMID 23961183, 25022247)
- Plant Extracts inhibits the reaction [[Carbofuran results in increased lipid catabolic process] which results in increased abundance of Malondialdehyde], in Liver (PMID 31334637, 31696704)
- Plant Extracts inhibits the reaction [Cisplatin results in increased lipid catabolic process], in Kidney (PMID 26961486)
- Plant Extracts inhibits the reaction [decamethrin results in increased lipid catabolic process], in Liver (PMID 28595958)
- Plant Extracts inhibits the reaction [decamethrin results in increased lipid catabolic process], in Kidney (PMID 28595958)
- Plant Extracts inhibits the reaction [[Diethylnitrosamine co-treated with Carbon Tetrachloride] results in increased lipid catabolic process], in Liver (PMID 29923357)
- Plant Extracts inhibits the reaction [[Diethylnitrosamine co-treated with Phenobarbital] results in increased lipid catabolic process], in Liver (PMID 28414157)
- Plant Extracts inhibits the reaction [Diethylnitrosamine results in increased lipid catabolic process], in Liver (PMID 28804948)
- Plant Extracts inhibits the reaction [ferrous sulfate results in increased lipid catabolic process], in Kidney (PMID 26961486)
- Plant Extracts inhibits the reaction [[fipronil affects lipid catabolic process] which results in increased abundance of Malondialdehyde], in Liver (PMID 32651782)
- Plant Extracts inhibits the reaction [[fipronil affects lipid catabolic process] which results in increased abundance of Malondialdehyde], in Kidney (PMID 32651782)
- Plant Extracts inhibits the reaction [Mercuric Chloride results in increased lipid catabolic process] (PMID 26215012)
- Plant Extracts inhibits the reaction [Nitroprusside results in increased lipid catabolic process], in Kidney (PMID 26961486)
- Plant Extracts inhibits the reaction [Oxaliplatin results in increased lipid catabolic process], in Cerebral Cortex, Astrocytes, Cells, Cultured (PMID 30254294)
